MRPS17
Organism: Homo sapiens
Identifier: Q9Y2R5
Protein name: Small ribosomal subunit protein uS17m

Regulation collected from pathway and interaction resources:
- MYCN (N-myc proto-oncogene protein) induces transcription of MRPS17 [HTRI, HTRIdb, DoRothEA confidence D; PMID 16093321]

Intercellular roles and location: intracellular